pyruvate fermentation to (S)-lactate
Source: HumanCyc, through Pathway Commons. Organism: Homo sapiens.
Genes (5): LDHA, LDHAL6A, LDHAL6B, LDHB, LDHC
Small molecules (2): (S)-lactate; pyruvate
Pathway Commons derived these pairs by rule from the database's reactions. Any PMIDs belong to those reactions, and may not test the pair.

Network:
- pyruvate is consumed under control of LDHAL6A, LDHB [PMID 1996957, 2440048, 3435492, 11276087, 11377399, 15240094 and 3 more]; LDHAL6B [PMID 2440048, 11377399, 15240094, 15870898, 19679512]; LDHA [PMID 1996957, 2440048, 3435492, 9927705, 11276087, 11377399 and 5 more]; LDHC [PMID 1996957, 2440048, 3435492, 11276087, 11377399, 18351441 and 2 more].
- pyruvate is used to produce (S)-lactate [PMID 1996957, 2440048, 3435492, 7449128, 9927705, 11276087 and 8 more].
- LDHA controls production of (S)-lactate [PMID 1996957, 2440048, 3435492, 9927705, 11276087, 11377399 and 5 more].
- Each of LDHAL6A, LDHB controls production of (S)-lactate [PMID 1996957, 2440048, 3435492, 11276087, 11377399, 15240094 and 3 more].
- LDHAL6B controls production of (S)-lactate [PMID 2440048, 11377399, 15240094].
- LDHC controls production of (S)-lactate [PMID 1996957, 2440048, 3435492, 11276087, 11377399, 18351441 and 2 more].